Possible Homo sapiens genes, matched automatically to the figure's text: OXR1, HP, IL10
Possible Mus musculus genes, matched automatically to the figure's text: Oxr1, Hp, Il10

Caption: Anti-inflammatory signaling pathway mediated via OXA and OXR2 in ICH
Paper: Orexin A alleviates neuroinflammation via OXR2/CaMKKβ/AMPK signaling pathway after ICH in mice. Tao Li, et al. J Neuroinflammation. 2020;17:187. PMC7294616, F10
Pathway figure: Anti-inflammatory signaling pathway mediated via OXA and OXR2 in ICH
